MNXR135873: Lysophospholipase L2 (acyltransferase, 2-acyl-glycerophosphoglycerol, n-C12:0)

Reaction: sn-glycero-3-phospho-(1'-rac-glycerol) (MNXM1106891) + acyl phosphatidylglycerol dodecanoyl (MNXM148029) = 2-Acyl-sn-glycero-3-phosphoglycerol dodecanoyl (MNXM146498) + Phosphatidylglycerol didodecanoyl (MNXM162584)
Not balanced or not checked.
Compounds:
- sn-glycero-3-phospho-(1'-rac-glycerol) (MNXM1106891; chebi:84515), C6H14O8P, charge -1, SMILES O=P([O-])(OCC(O)CO)OC[C@H](O)CO
- acyl phosphatidylglycerol dodecanoyl (MNXM148029; seedM:cpd15402)
- 2-Acyl-sn-glycero-3-phosphoglycerol dodecanoyl (MNXM146498; seedM:cpd15343)
- Phosphatidylglycerol didodecanoyl (MNXM162584; seedM:cpd15535)

The same reaction in each source database:
- ModelSEED rxn08831 (Lysophospholipase L2 (acyltransferase, 2-acyl-glycerophosphoglycerol, n-C12:0); LPLIPAL2ATG120): 2-Acyl-sn-glycero-3-phosphoglycerol dodecanoyl + Phosphatidylglycerol didodecanoyl = Glycerophosphoglycerol + acyl phosphatidylglycerol dodecanoyl
